Organism: Homo sapiens
Category: Metabolite Pathway / Drug Action

Proteins:
Protein kinase C alpha type (PRKCA, P17252); Myosin light chain kinase, smooth muscle (MYLK, Q15746); Histamine H1 receptor (HRH1, P35367); Voltage-dependent P/Q-type calcium channel subunit alpha-1A (CACNA1A, O00555); Voltage-dependent L-type calcium channel subunit beta-1 (CACNB1, Q02641); Voltage-dependent calcium channel subunit alpha-2/delta-2 (CACNA2D2, Q9NY47); Inositol 1,4,5-trisphosphate receptor type 1 (ITPR1, Q14643); Myosin light chain 3 (MYL3, P08590); Calmodulin-1 (CALM1, P0DP23); Phospholipase; Calmodulin; Kinase

Genes in the diagram:
GNAQ, PLCB1, PPP1CB

Compounds and other labels in the diagram:
Calcium; diacylglycerol; Histamine; Inhibition; Inositol 1,4,5-trisphosphate; Magnesium; Manganese; Mizolastine; Phosphatidylinositol 4,5-bisphosphate; Protein

Summary:
Mizolastine is an H1-antihistamine. H1-antihistamines interfere with the agonist action of histamine at the H1 receptor and are administered to attenuate inflammatory process in order to treat conditions such as allergic rhinitis, allergic conjunctivitis, and urticaria. H1-antihistamines act on H1 receptors in T-cells to inhibit the immune response, in blood vessels to constrict dilated blood vessels, and in smooth muscles of lungs and intestines to relax those muscles. H1-antihistamines interfere with the agonist action of histamine at the H1 receptor and are administered to attenuate inflammatory process in order to treat conditions such as allergic rhinitis, allergic conjunctivitis, and urticaria. H1-antihistamines act on H1 receptors in T-cells to inhibit the immune response, in blood vessels to constrict dilated blood vessels, and in smooth muscles of lungs and intestines to relax those muscles. Allergies causes blood vessel dilation which causes swelling (edema) and fluid leakage. Mizolastine also inhibits the H1 histamine receptor on bronchiole smooth muscle myocytes. This normally activates the Gq signalling cascade which activates phospholipase C which catalyzes the production of Inositol 1,4,5-trisphosphate (IP3) and Diacylglycerol (DAG). Because of the inhibition, IP3 doesn't activate the release of calcium from the sarcoplasmic reticulum, and DAG doesn't activate the release of calcium into the cytosol of the endothelial cell. This causes a low concentration of calcium in the cytosol, and it, therefore, cannot bind to calmodulin.Calcium bound calmodulin is required for the activation of myosin light chain kinase. This prevents the phosphorylation of myosin light chain 3, causing an accumulation of myosin light chain 3. This causes muscle relaxation, opening up the bronchioles in the lungs, making breathing easier.

References:
PMID 29126136, PMID 17139284, PMID 17016423, PMID 6387510, PMID 6385987, PMID 7925473, PMID 12508121, PMID 3417683, PMID 3357795, PMID 2789520, PMID 11118617, PMID 10760467, PMID 9628581, PMID 10198165, PMID 8575746

Pathway: Mizolastine H1 Antihistamine Smooth Muscle Relaxation Action Pathway (SMP0174946, PW176632)